Environmental mechanisms of orofacial clefts
Environmental mechanisms of orofacial clefts. Michael A. Garland, et al. Birth Defects Res. ;112(19):1660-1698. PMC7902093, F1

Simplified retinoic acid receptor (RAR) signaling pathway. The pathway’s modulation of gene expression and protein abundance associated with orofacial clefts is shown in the white box. CRABP, cellular retinoic acid binding protein. RARE, retinoic acid receptor response element. RXR, retinoid X receptor.

Text mining of the figure suggests these Homo sapiens genes: AHR, NOTCH1, NOTCH2, LHX8, MSX1, MSX2
Text mining of the figure suggests these Mus musculus genes: oh, Ahr, Notch1, Notch2, Lhx8, Msx1, Msx2
